Left side:
- 3-hydroxy-L-kynurenine [3-hydroxy-L-kynurenine zwitterion]: CHEBI:58125; formula C10H12N2O4, charge 0; SMILES Nc1c(O)cccc1C(=O)C[C@H]([NH3+])C(=O)[O-]
- pyruvate: CHEBI:15361; formula C3H3O3, charge -1; SMILES CC(=O)C(=O)[O-]
Right side:
- 4-(2-amino-3-hydroxyphenyl)-2,4-dioxobutanoate: CHEBI:157756; formula C10H8NO5, charge -1; SMILES Nc1c(O)cccc1C(=O)CC(=O)C(=O)[O-]
- L-alanine [L-alanine zwitterion]: CHEBI:57972; formula C3H7NO2, charge 0; SMILES C[C@H]([NH3+])C(=O)[O-]
Reaction SMILES (left to right): NC1=C(O)C=CC=C1C(=O)C[C@H]([NH3+])C(=O)[O-].CC(=O)C(=O)[O-]>>NC1=C(O)C=CC=C1C(=O)CC(=O)C(=O)[O-].C[C@H]([NH3+])C(=O)[O-]
Status: approved, chemically balanced.

Literature: PMID:11880382, PMID:12220660, PMID:16262702

These participants make up RHEA:65912: 3-hydroxy-L-kynurenine + pyruvate = 4-(2-amino-3-hydroxyphenyl)-2,4-dioxobutanoate + L-alanine
Gene Ontology function: GO:0047635 L-alanine:oxo-acid transaminase activity
Comment: RHEA:65912 part of RHEA:65908
Specific form of: a 2-oxocarboxylate + L-alanine = an L-alpha-amino acid + pyruvate (RHEA:19953)
